DIPHTHAMIDE (cpd26873) in ModelSEED biochemistry

formula C13H23R2N5O2+2, charge 2; SMILES *[NH2+][C@@H](Cc1c[nH]c(CC[C@@H](C(N)=O)[N+](C)(C)C)n1)C(*)=O

Synonyms: a 2'-[3-carboxamido-3-(trimethylammonio)propyl]-L-histidine; a 2-[(3R)-3-carbamoyl-3-(trimethylammonio)propyl]-L-histidyl; a [translation elongation factor 2] diphthamide; a diphthamide in eEF-2; a diphthamide-[translation elongation factor 2]; a peptide diphthamide; a {3-[4-(2-amino-2-carboxy-ethyl)-1H-imidazol-2-YL]-1-carbomyl-propyl}-trimethyl-ammonium; diphthamide residue

MetaCyc DIPHTHAMIDE; ChEBI 16692

Formed in:
- ATP + NH3 + DIPHTINE <=> ADP + Phosphate + H+ + DIPHTHAMIDE (rxn19570, EC 6.3.1.14)
- ATP + NH3 + DIPHTINE <=> PPi + AMP + H+ + DIPHTHAMIDE (rxn45614, EC 6.3.1.14)
Consumed in:
- NAD + DIPHTHAMIDE <=> H+ + Nicotinamide + CPD-12345 (rxn21737, EC 2.4.2.36)